O-antigen biosynthesis locus of Escherichia albertii (PUL0446)

Experimentally studied polysaccharide utilization locus (dbCAN-PUL).
Substrate: O-antigen
Direction: biosynthesis
Organism: Escherichia albertii
Genome: KY574558.1, 1-18810
Loci: ARO72880.1-ARO72896.1
Evidence: sequence homology analysis, sugar utilization assay, NMR
PMID: 28494314
CAZyme families: GT4
Paper: Structure and gene cluster of the O-antigen of Escherichia albertii O1 resembling the O-antigen of Pseudomonas aeruginosa O5. 28494314, Carbohydr Res. 2017 Jun 29;446-447:28-31. doi: 10.1016/j.carres.2017.04.024. Epub 2017 May 2.

The O-specific polysaccharide (O-antigen) was obtained by mild acid degradation of the lipopolysaccharide of Escherichia albertii serotype O1 strain SP20140089 and studied by sugar analysis along with 1D and 2D (1)H and (13)C NMR spectroscopy. The following structure was established for the trisaccharide repeating unit of the O-polysaccharide: -->4)-beta-d-ManpNAc3NAcA-(1 --> 4)-beta-d-GlcpNAm3NAcA-(1 --> 3)-alpha-d-GlcpNAc-(1--> where ManNAc3NAcA and GlcNAm3NAcA indicate 2,3-diacetamido-2,3-dideoxymannuronic acid and 2-acetimidoylamino-3-acetamido-2,3-dideoxyglucuronic acid, respectively. While showing some similarity with O-polysaccharide structures of a group of Pseudomonas aeruginosa serotypes (O2, O5, O16, O18, and O20), that of E. albertii O1 is unique among known bacterial polysaccharide structures. The gene cluster for biosynthesis of the O1-antigen was sequenced and functions of the genes were predicted by comparison with sequences in the available databases, including those involved in the synthesis of nucleotide precursors of 2,3-diamino-2,3-dideoxyhexuronic acid derivatives in P. aeruginosa O5.

Genes in order:

ARO72880.1, 1-789 (+)
transposase, 1202-1582 (+)
transposase.CDS, 1632-2456 (+)
oxidoreductase, 2567-3607 (+)
ARO72884.1, 3617-4891 (+)
ARO72885.1, 4969-5547 (+)
ARO72886.1, 5571-6656 (+): signal transduction protein, Aminotran_1_2
ARO72887.1, 6972-7223 (+)
ARO72888.1, 7396-7749 (+)
Wzx, 7788-9071 (+): transporter, TC 2.A.66.2.15
Wzy, 9170-10369 (+)
ARO72891.1, 10359-11477 (+): CAZyme, GT4
ARO72892.1, 11489-12553 (+)
ARO72893.1, 12563-14392 (+)
ARO72894.1, 14385-15620 (+)
ARO72895.1, 15996-17402 (+)
ARO72896.1, 17644-18810 (+)